Curated chemical-gene interactions, Comparative Toxicogenomics Database (part 1 of 5)
Organism: Mus musculus

Interactions in context:
- [diethyl phthalate co-treated with Diethylhexyl Phthalate co-treated with diisononyl phthalate co-treated with Dibutyl Phthalate co-treated with the compound co-treated with butylbenzyl phthalate] affects the expression of A mRNA (PMID 39150890)
- [diethyl phthalate co-treated with Diethylhexyl Phthalate co-treated with diisononyl phthalate co-treated with Dibutyl Phthalate co-treated with the compound co-treated with butylbenzyl phthalate] affects the expression of ABCA1 mRNA (PMID 39150890)
- [diethyl phthalate co-treated with Diethylhexyl Phthalate co-treated with diisononyl phthalate co-treated with Dibutyl Phthalate co-treated with the compound co-treated with butylbenzyl phthalate] affects the expression of ABCG1 mRNA (PMID 39150890)
- [diethyl phthalate co-treated with Diethylhexyl Phthalate co-treated with diisononyl phthalate co-treated with Dibutyl Phthalate co-treated with the compound co-treated with butylbenzyl phthalate] affects the expression of ACAA2 mRNA (PMID 39150890)
- [diethyl phthalate co-treated with Diethylhexyl Phthalate co-treated with diisononyl phthalate co-treated with Dibutyl Phthalate co-treated with the compound co-treated with butylbenzyl phthalate] affects the expression of ACSBG1 mRNA (PMID 39150890)
- [diethyl phthalate co-treated with Diethylhexyl Phthalate co-treated with diisononyl phthalate co-treated with Dibutyl Phthalate co-treated with the compound co-treated with butylbenzyl phthalate] affects the expression of ACSF2 mRNA (PMID 39150890)
- [diethyl phthalate co-treated with Diethylhexyl Phthalate co-treated with diisononyl phthalate co-treated with Dibutyl Phthalate co-treated with the compound co-treated with butylbenzyl phthalate] affects the expression of ACSS1 mRNA (PMID 39150890)
- [diethyl phthalate co-treated with Diethylhexyl Phthalate co-treated with Dibutyl Phthalate co-treated with diisononyl phthalate co-treated with the compound co-treated with butylbenzyl phthalate] affects the reaction [CGA protein results in increased expression of ADAMTS1 mRNA] (PMID 33316053)
- [diethyl phthalate co-treated with Diethylhexyl Phthalate co-treated with Dibutyl Phthalate co-treated with diisononyl phthalate co-treated with the compound co-treated with butylbenzyl phthalate] inhibits the reaction [CGA protein results in increased expression of ADAMTS1 mRNA] (PMID 33316053)
- [diethyl phthalate co-treated with Diethylhexyl Phthalate co-treated with diisononyl phthalate co-treated with Dibutyl Phthalate co-treated with the compound co-treated with butylbenzyl phthalate] affects the expression of ADAMTS2 mRNA (PMID 39150890)
- [diethyl phthalate co-treated with Diethylhexyl Phthalate co-treated with diisononyl phthalate co-treated with Dibutyl Phthalate co-treated with the compound co-treated with butylbenzyl phthalate] affects the expression of ADGRL1 mRNA (PMID 39150890)
- [diethyl phthalate co-treated with Dibutyl Phthalate co-treated with the compound co-treated with Diethylhexyl Phthalate co-treated with butylbenzyl phthalate co-treated with diisononyl phthalate] results in increased expression of ADIPOQ mRNA (PMID 37021957)
- [diethyl phthalate co-treated with Diethylhexyl Phthalate co-treated with Dibutyl Phthalate co-treated with the compound co-treated with diisononyl phthalate co-treated with butylbenzyl phthalate] results in decreased secretion of ADIPOQ protein (PMID 38954831)
- [diethyl phthalate co-treated with Dibutyl Phthalate co-treated with the compound co-treated with Diethylhexyl Phthalate co-treated with butylbenzyl phthalate co-treated with diisononyl phthalate] results in decreased expression of ADRB3 mRNA (PMID 37021957)
- [diethyl phthalate co-treated with Diethylhexyl Phthalate co-treated with diisononyl phthalate co-treated with Dibutyl Phthalate co-treated with the compound co-treated with butylbenzyl phthalate] affects the expression of AKAP1 mRNA (PMID 39150890)
- [diethyl phthalate co-treated with Diethylhexyl Phthalate co-treated with Dibutyl Phthalate co-treated with diisononyl phthalate co-treated with the compound co-treated with butylbenzyl phthalate] results in increased expression of ALDH1A1 mRNA (PMID 30768133)
- [diethyl phthalate co-treated with Diethylhexyl Phthalate co-treated with diisononyl phthalate co-treated with Dibutyl Phthalate co-treated with the compound co-treated with butylbenzyl phthalate] affects the expression of ALDH1A2 mRNA (PMID 39150890)
- [diethyl phthalate co-treated with Diethylhexyl Phthalate co-treated with diisononyl phthalate co-treated with Dibutyl Phthalate co-treated with the compound co-treated with butylbenzyl phthalate] affects the expression of AMPD3 mRNA (PMID 39150890)
- [diethyl phthalate co-treated with Diethylhexyl Phthalate co-treated with Dibutyl Phthalate co-treated with the compound co-treated with diisononyl phthalate co-treated with butylbenzyl phthalate] results in decreased secretion of ANGPT2 protein (PMID 38954831)
- [diethyl phthalate co-treated with Diethylhexyl Phthalate co-treated with Dibutyl Phthalate co-treated with the compound co-treated with diisononyl phthalate co-treated with butylbenzyl phthalate] results in decreased secretion of ANGPTL3 protein (PMID 38954831)
- [diethyl phthalate co-treated with Diethylhexyl Phthalate co-treated with diisononyl phthalate co-treated with Dibutyl Phthalate co-treated with the compound co-treated with butylbenzyl phthalate] results in increased expression of ANGPTL4 mRNA (PMID 39150890)
- [diethyl phthalate co-treated with Diethylhexyl Phthalate co-treated with diisononyl phthalate co-treated with Dibutyl Phthalate co-treated with the compound co-treated with butylbenzyl phthalate] affects the expression of ANKRD50 mRNA (PMID 39150890)
- [diethyl phthalate co-treated with Diethylhexyl Phthalate co-treated with diisononyl phthalate co-treated with Dibutyl Phthalate co-treated with the compound co-treated with butylbenzyl phthalate] affects the expression of ANPEP mRNA (PMID 39150890)
- [diethyl phthalate co-treated with Diethylhexyl Phthalate co-treated with diisononyl phthalate co-treated with Dibutyl Phthalate co-treated with the compound co-treated with butylbenzyl phthalate] affects the expression of ANTXR1 mRNA (PMID 39150890)
- [diethyl phthalate co-treated with Diethylhexyl Phthalate co-treated with diisononyl phthalate co-treated with Dibutyl Phthalate co-treated with the compound co-treated with butylbenzyl phthalate] affects the expression of APC2 mRNA (PMID 39150890)
- [diethyl phthalate co-treated with Diethylhexyl Phthalate co-treated with diisononyl phthalate co-treated with Dibutyl Phthalate co-treated with the compound co-treated with butylbenzyl phthalate] affects the expression of APLP1 mRNA (PMID 39150890)
- [diethyl phthalate co-treated with Diethylhexyl Phthalate co-treated with diisononyl phthalate co-treated with Dibutyl Phthalate co-treated with the compound co-treated with butylbenzyl phthalate] affects the expression of APLP2 mRNA (PMID 39150890)
- [diethyl phthalate co-treated with Diethylhexyl Phthalate co-treated with diisononyl phthalate co-treated with Dibutyl Phthalate co-treated with the compound co-treated with butylbenzyl phthalate] affects the expression of APOE mRNA (PMID 39150890)
- [diethyl phthalate co-treated with Diethylhexyl Phthalate co-treated with diisononyl phthalate co-treated with Dibutyl Phthalate co-treated with the compound co-treated with butylbenzyl phthalate] affects the expression of AQP7 mRNA (PMID 39150890)
- [diethyl phthalate co-treated with Diethylhexyl Phthalate co-treated with diisononyl phthalate co-treated with Dibutyl Phthalate co-treated with the compound co-treated with butylbenzyl phthalate] affects the expression of ARHGAP18 mRNA (PMID 39150890)
- [diethyl phthalate co-treated with Diethylhexyl Phthalate co-treated with diisononyl phthalate co-treated with Dibutyl Phthalate co-treated with the compound co-treated with butylbenzyl phthalate] affects the expression of ARHGAP6 mRNA (PMID 39150890)
- [diethyl phthalate co-treated with Diethylhexyl Phthalate co-treated with diisononyl phthalate co-treated with Dibutyl Phthalate co-treated with the compound co-treated with butylbenzyl phthalate] affects the expression of ARHGEF2 mRNA (PMID 39150890)
- [diethyl phthalate co-treated with Diethylhexyl Phthalate co-treated with diisononyl phthalate co-treated with Dibutyl Phthalate co-treated with the compound co-treated with butylbenzyl phthalate] affects the expression of ARRDC3 mRNA (PMID 39150890)
- [diethyl phthalate co-treated with Diethylhexyl Phthalate co-treated with diisononyl phthalate co-treated with Dibutyl Phthalate co-treated with the compound co-treated with butylbenzyl phthalate] affects the expression of ARRDC4 mRNA (PMID 39150890)
- [diethyl phthalate co-treated with Diethylhexyl Phthalate co-treated with diisononyl phthalate co-treated with Dibutyl Phthalate co-treated with the compound co-treated with butylbenzyl phthalate] affects the expression of ARXES2 mRNA (PMID 39150890)
- [diethyl phthalate co-treated with Diethylhexyl Phthalate co-treated with diisononyl phthalate co-treated with Dibutyl Phthalate co-treated with the compound co-treated with butylbenzyl phthalate] affects the expression of ATF3 mRNA (PMID 39150890)
- [diethyl phthalate co-treated with Diethylhexyl Phthalate co-treated with diisononyl phthalate co-treated with Dibutyl Phthalate co-treated with the compound co-treated with butylbenzyl phthalate] affects the expression of ATP10D mRNA (PMID 39150890)
- [diethyl phthalate co-treated with Diethylhexyl Phthalate co-treated with diisononyl phthalate co-treated with Dibutyl Phthalate co-treated with the compound co-treated with butylbenzyl phthalate] affects the expression of B3GLCT mRNA (PMID 39150890)
- [diethyl phthalate co-treated with Dibutyl Phthalate co-treated with the compound co-treated with Diethylhexyl Phthalate co-treated with butylbenzyl phthalate co-treated with diisononyl phthalate] results in decreased expression of BAD mRNA (PMID 39947446)
- [diethyl phthalate co-treated with Dibutyl Phthalate co-treated with the compound co-treated with Diethylhexyl Phthalate co-treated with butylbenzyl phthalate co-treated with diisononyl phthalate] results in increased expression of BAX mRNA (PMID 37021957)
- [diethyl phthalate co-treated with Diethylhexyl Phthalate co-treated with Dibutyl Phthalate co-treated with diisononyl phthalate co-treated with the compound co-treated with butylbenzyl phthalate] results in decreased expression of BAX mRNA (PMID 28013214)
- [diethyl phthalate co-treated with Diethylhexyl Phthalate co-treated with diisononyl phthalate co-treated with Dibutyl Phthalate co-treated with the compound co-treated with butylbenzyl phthalate] affects the expression of BCAM mRNA (PMID 39150890)
- [diethyl phthalate co-treated with Dibutyl Phthalate co-treated with the compound co-treated with Diethylhexyl Phthalate co-treated with butylbenzyl phthalate co-treated with diisononyl phthalate] results in increased expression of BCL2 mRNA (PMID 37021957)
- [diethyl phthalate co-treated with Diethylhexyl Phthalate co-treated with Dibutyl Phthalate co-treated with diisononyl phthalate co-treated with the compound co-treated with butylbenzyl phthalate] results in increased expression of BCL2 mRNA (PMID 28013214)
- [diethyl phthalate co-treated with Dibutyl Phthalate co-treated with the compound co-treated with Diethylhexyl Phthalate co-treated with butylbenzyl phthalate co-treated with diisononyl phthalate] results in increased expression of BCL2L10 mRNA (PMID 37021957)
- [diethyl phthalate co-treated with Diethylhexyl Phthalate co-treated with diisononyl phthalate co-treated with Dibutyl Phthalate co-treated with the compound co-treated with butylbenzyl phthalate] affects the expression of BCL6 mRNA (PMID 39150890)
- [diethyl phthalate co-treated with Diethylhexyl Phthalate co-treated with diisononyl phthalate co-treated with Dibutyl Phthalate co-treated with the compound co-treated with butylbenzyl phthalate] affects the expression of BDNF mRNA (PMID 39150890)
- [diethyl phthalate co-treated with Diethylhexyl Phthalate co-treated with diisononyl phthalate co-treated with Dibutyl Phthalate co-treated with the compound co-treated with butylbenzyl phthalate] affects the expression of BEX2 mRNA (PMID 39150890)
- [diethyl phthalate co-treated with Diethylhexyl Phthalate co-treated with diisononyl phthalate co-treated with Dibutyl Phthalate co-treated with the compound co-treated with butylbenzyl phthalate] affects the expression of BHLHE40 mRNA (PMID 39150890)
- [diethyl phthalate co-treated with Diethylhexyl Phthalate co-treated with diisononyl phthalate co-treated with Dibutyl Phthalate co-treated with the compound co-treated with butylbenzyl phthalate] affects the expression of BHLHE41 mRNA (PMID 39150890)
- [diethyl phthalate co-treated with Diethylhexyl Phthalate co-treated with diisononyl phthalate co-treated with Dibutyl Phthalate co-treated with the compound co-treated with butylbenzyl phthalate] affects the expression of BHMT mRNA (PMID 39150890)
- [diethyl phthalate co-treated with Diethylhexyl Phthalate co-treated with diisononyl phthalate co-treated with Dibutyl Phthalate co-treated with the compound co-treated with butylbenzyl phthalate] affects the expression of BID mRNA (PMID 39150890)
- [diethyl phthalate co-treated with Diethylhexyl Phthalate co-treated with diisononyl phthalate co-treated with Dibutyl Phthalate co-treated with the compound co-treated with butylbenzyl phthalate] affects the expression of BNIP3 mRNA (PMID 39150890)
- [diethyl phthalate co-treated with Dibutyl Phthalate co-treated with the compound co-treated with Diethylhexyl Phthalate co-treated with butylbenzyl phthalate co-treated with diisononyl phthalate] results in decreased expression of BOK mRNA (PMID 39947446)
- [diethyl phthalate co-treated with Diethylhexyl Phthalate co-treated with diisononyl phthalate co-treated with Dibutyl Phthalate co-treated with the compound co-treated with butylbenzyl phthalate] affects the expression of BRSK1 mRNA (PMID 39150890)
- [diethyl phthalate co-treated with Diethylhexyl Phthalate co-treated with diisononyl phthalate co-treated with Dibutyl Phthalate co-treated with the compound co-treated with butylbenzyl phthalate] affects the expression of BTG2 mRNA (PMID 39150890)
- [diethyl phthalate co-treated with Diethylhexyl Phthalate co-treated with diisononyl phthalate co-treated with Dibutyl Phthalate co-treated with the compound co-treated with butylbenzyl phthalate] affects the expression of BZW1 mRNA (PMID 39150890)
- [diethyl phthalate co-treated with Diethylhexyl Phthalate co-treated with Dibutyl Phthalate co-treated with the compound co-treated with diisononyl phthalate co-treated with butylbenzyl phthalate] affects the expression of and affects the secretion of C5 protein (PMID 38954831)
- [diethyl phthalate co-treated with Diethylhexyl Phthalate co-treated with diisononyl phthalate co-treated with Dibutyl Phthalate co-treated with the compound co-treated with butylbenzyl phthalate] affects the expression of CAMKK1 mRNA (PMID 39150890)
- [diethyl phthalate co-treated with Diethylhexyl Phthalate co-treated with diisononyl phthalate co-treated with Dibutyl Phthalate co-treated with the compound co-treated with butylbenzyl phthalate] affects the expression of CAND2 mRNA (PMID 39150890)
- [diethyl phthalate co-treated with Dibutyl Phthalate co-treated with the compound co-treated with Diethylhexyl Phthalate co-treated with butylbenzyl phthalate co-treated with diisononyl phthalate] results in increased expression of CASP2 mRNA (PMID 37021957)
- [diethyl phthalate co-treated with Dibutyl Phthalate co-treated with Diethylhexyl Phthalate co-treated with butylbenzyl phthalate co-treated with the compound co-treated with diisononyl phthalate] results in decreased expression of CASP3 mRNA (PMID 37839492)
- [diethyl phthalate co-treated with Dibutyl Phthalate co-treated with the compound co-treated with Diethylhexyl Phthalate co-treated with butylbenzyl phthalate co-treated with diisononyl phthalate] results in decreased expression of CASP3 mRNA (PMID 39947446)
- [diethyl phthalate co-treated with Dibutyl Phthalate co-treated with the compound co-treated with Diethylhexyl Phthalate co-treated with butylbenzyl phthalate co-treated with diisononyl phthalate] results in decreased expression of CASP8 mRNA (PMID 39947446)
- [diethyl phthalate co-treated with Diethylhexyl Phthalate co-treated with Dibutyl Phthalate co-treated with diisononyl phthalate co-treated with the compound co-treated with butylbenzyl phthalate] results in decreased expression of CASP8 mRNA (PMID 28013214)
- [diethyl phthalate co-treated with Diethylhexyl Phthalate co-treated with Dibutyl Phthalate co-treated with diisononyl phthalate co-treated with the compound co-treated with butylbenzyl phthalate] results in decreased expression of CAT mRNA (PMID 28013214)
- [diethyl phthalate co-treated with Diethylhexyl Phthalate co-treated with diisononyl phthalate co-treated with Dibutyl Phthalate co-treated with the compound co-treated with butylbenzyl phthalate] affects the expression of CAT mRNA (PMID 39150890)
- [diethyl phthalate co-treated with Diethylhexyl Phthalate co-treated with diisononyl phthalate co-treated with Dibutyl Phthalate co-treated with the compound co-treated with butylbenzyl phthalate] affects the expression of CBS mRNA (PMID 39150890)
- [diethyl phthalate co-treated with Diethylhexyl Phthalate co-treated with diisononyl phthalate co-treated with Dibutyl Phthalate co-treated with the compound co-treated with butylbenzyl phthalate] affects the expression of CCDC3 mRNA (PMID 39150890)
- [diethyl phthalate co-treated with Diethylhexyl Phthalate co-treated with diisononyl phthalate co-treated with Dibutyl Phthalate co-treated with the compound co-treated with butylbenzyl phthalate] results in increased expression of CCL12 mRNA (PMID 40323316)
- [diethyl phthalate co-treated with Diethylhexyl Phthalate co-treated with diisononyl phthalate co-treated with Dibutyl Phthalate co-treated with the compound co-treated with butylbenzyl phthalate] results in increased expression of CCL17 mRNA (PMID 40323316)
- [diethyl phthalate co-treated with Dibutyl Phthalate co-treated with the compound co-treated with Diethylhexyl Phthalate co-treated with butylbenzyl phthalate co-treated with diisononyl phthalate] results in increased expression of CCL2 mRNA (PMID 37021957)
- [diethyl phthalate co-treated with Diethylhexyl Phthalate co-treated with diisononyl phthalate co-treated with Dibutyl Phthalate co-treated with the compound co-treated with butylbenzyl phthalate] results in increased expression of CCL2 mRNA (PMID 40323316)
- [diethyl phthalate co-treated with Diethylhexyl Phthalate co-treated with diisononyl phthalate co-treated with Dibutyl Phthalate co-treated with the compound co-treated with butylbenzyl phthalate] results in increased expression of CCL21A mRNA (PMID 40323316)
- [diethyl phthalate co-treated with Dibutyl Phthalate co-treated with the compound co-treated with Diethylhexyl Phthalate co-treated with butylbenzyl phthalate co-treated with diisononyl phthalate] results in increased expression of CCL5 mRNA (PMID 37021957)
- [diethyl phthalate co-treated with Diethylhexyl Phthalate co-treated with diisononyl phthalate co-treated with Dibutyl Phthalate co-treated with the compound co-treated with butylbenzyl phthalate] results in increased expression of CCL7 mRNA (PMID 40323316)
- [diethyl phthalate co-treated with Diethylhexyl Phthalate co-treated with diisononyl phthalate co-treated with Dibutyl Phthalate co-treated with the compound co-treated with butylbenzyl phthalate] results in increased expression of CCN1 mRNA (PMID 40323316)
- [diethyl phthalate co-treated with Diethylhexyl Phthalate co-treated with diisononyl phthalate co-treated with Dibutyl Phthalate co-treated with the compound co-treated with butylbenzyl phthalate] affects the expression of CCN4 mRNA (PMID 39150890)
- [diethyl phthalate co-treated with Dibutyl Phthalate co-treated with the compound co-treated with Diethylhexyl Phthalate co-treated with butylbenzyl phthalate co-treated with diisononyl phthalate] results in decreased expression of CCND2 mRNA (PMID 39947446)
- [diethyl phthalate co-treated with Diethylhexyl Phthalate co-treated with Dibutyl Phthalate co-treated with diisononyl phthalate co-treated with the compound co-treated with butylbenzyl phthalate] results in decreased expression of CCND2 mRNA (PMID 28013214)
- [diethyl phthalate co-treated with Diethylhexyl Phthalate co-treated with diisononyl phthalate co-treated with Dibutyl Phthalate co-treated with the compound co-treated with butylbenzyl phthalate] results in increased expression of CD36 mRNA (PMID 39150890)
- [diethyl phthalate co-treated with Diethylhexyl Phthalate co-treated with Dibutyl Phthalate co-treated with the compound co-treated with diisononyl phthalate co-treated with butylbenzyl phthalate] results in decreased secretion of CD93 protein (PMID 38954831)
- [diethyl phthalate co-treated with Diethylhexyl Phthalate co-treated with diisononyl phthalate co-treated with Dibutyl Phthalate co-treated with the compound co-treated with butylbenzyl phthalate] affects the expression of CD93 mRNA (PMID 39150890)
- [diethyl phthalate co-treated with Diethylhexyl Phthalate co-treated with diisononyl phthalate co-treated with Dibutyl Phthalate co-treated with the compound co-treated with butylbenzyl phthalate] affects the expression of CDHR1 mRNA (PMID 39150890)
- [diethyl phthalate co-treated with Diethylhexyl Phthalate co-treated with diisononyl phthalate co-treated with Dibutyl Phthalate co-treated with the compound co-treated with butylbenzyl phthalate] affects the expression of CDK5R1 mRNA (PMID 39150890)
- [diethyl phthalate co-treated with Dibutyl Phthalate co-treated with the compound co-treated with Diethylhexyl Phthalate co-treated with butylbenzyl phthalate co-treated with diisononyl phthalate] results in decreased expression of CDKN1A mRNA (PMID 39947446)
- [diethyl phthalate co-treated with Diethylhexyl Phthalate co-treated with Dibutyl Phthalate co-treated with diisononyl phthalate co-treated with the compound co-treated with butylbenzyl phthalate] inhibits the reaction [CGA protein results in increased expression of CDKN1A mRNA] (PMID 33316053)
- [diethyl phthalate co-treated with Dibutyl Phthalate co-treated with Diethylhexyl Phthalate co-treated with butylbenzyl phthalate co-treated with the compound co-treated with diisononyl phthalate] results in decreased expression of CDKN1B mRNA (PMID 37839492)
- [diethyl phthalate co-treated with Diethylhexyl Phthalate co-treated with diisononyl phthalate co-treated with Dibutyl Phthalate co-treated with the compound co-treated with butylbenzyl phthalate] affects the expression of CDKN1C mRNA (PMID 39150890)
- [diethyl phthalate co-treated with Diethylhexyl Phthalate co-treated with Dibutyl Phthalate co-treated with diisononyl phthalate co-treated with the compound co-treated with butylbenzyl phthalate] results in increased expression of CDKN2A mRNA (PMID 28013214)
- [diethyl phthalate co-treated with Diethylhexyl Phthalate co-treated with diisononyl phthalate co-treated with Dibutyl Phthalate co-treated with the compound co-treated with butylbenzyl phthalate] affects the expression of CDO1 mRNA (PMID 39150890)
- [diethyl phthalate co-treated with Dibutyl Phthalate co-treated with the compound co-treated with Diethylhexyl Phthalate co-treated with butylbenzyl phthalate co-treated with diisononyl phthalate] results in increased expression of CEBPA mRNA (PMID 37021957)
- [diethyl phthalate co-treated with Diethylhexyl Phthalate co-treated with diisononyl phthalate co-treated with Dibutyl Phthalate co-treated with the compound co-treated with butylbenzyl phthalate] affects the expression of CENPM mRNA (PMID 39150890)
- [diethyl phthalate co-treated with Diethylhexyl Phthalate co-treated with diisononyl phthalate co-treated with Dibutyl Phthalate co-treated with the compound co-treated with butylbenzyl phthalate] affects the expression of CERK mRNA (PMID 39150890)
- [diethyl phthalate co-treated with Diethylhexyl Phthalate co-treated with diisononyl phthalate co-treated with Dibutyl Phthalate co-treated with the compound co-treated with butylbenzyl phthalate] affects the expression of CFAP299 mRNA (PMID 39150890)
- [diethyl phthalate co-treated with Diethylhexyl Phthalate co-treated with Dibutyl Phthalate co-treated with diisononyl phthalate co-treated with the compound co-treated with butylbenzyl phthalate] affects the reaction [CGA protein results in increased expression of EDN2 mRNA] (PMID 33316053)
- [diethyl phthalate co-treated with Diethylhexyl Phthalate co-treated with Dibutyl Phthalate co-treated with diisononyl phthalate co-treated with the compound co-treated with butylbenzyl phthalate] affects the reaction [CGA protein results in increased expression of MMP9 mRNA] (PMID 33316053)
- [diethyl phthalate co-treated with Diethylhexyl Phthalate co-treated with Dibutyl Phthalate co-treated with diisononyl phthalate co-treated with the compound co-treated with butylbenzyl phthalate] affects the reaction [CGA protein results in increased expression of PGR mRNA] (PMID 33316053)
- [diethyl phthalate co-treated with Diethylhexyl Phthalate co-treated with Dibutyl Phthalate co-treated with diisononyl phthalate co-treated with the compound co-treated with butylbenzyl phthalate] affects the reaction [CGA protein results in increased expression of PLAT mRNA] (PMID 33316053)
- [diethyl phthalate co-treated with Diethylhexyl Phthalate co-treated with Dibutyl Phthalate co-treated with diisononyl phthalate co-treated with the compound co-treated with butylbenzyl phthalate] inhibits the reaction [CGA protein results in increased expression of IL6 mRNA] (PMID 33316053)
- [diethyl phthalate co-treated with Diethylhexyl Phthalate co-treated with Dibutyl Phthalate co-treated with diisononyl phthalate co-treated with the compound co-treated with butylbenzyl phthalate] inhibits the reaction [CGA protein results in increased expression of PTGS2 mRNA] (PMID 33316053)
- [diethyl phthalate co-treated with Diethylhexyl Phthalate co-treated with Dibutyl Phthalate co-treated with diisononyl phthalate co-treated with the compound co-treated with butylbenzyl phthalate] inhibits the reaction [CGA protein results in increased expression of SERPINB2 mRNA] (PMID 33316053)
- [diethyl phthalate co-treated with Diethylhexyl Phthalate co-treated with Dibutyl Phthalate co-treated with diisononyl phthalate co-treated with the compound co-treated with butylbenzyl phthalate] inhibits the reaction [CGA protein results in increased expression of SERPINE1 mRNA] (PMID 33316053)
- [diethyl phthalate co-treated with Diethylhexyl Phthalate co-treated with Dibutyl Phthalate co-treated with diisononyl phthalate co-treated with the compound co-treated with butylbenzyl phthalate] inhibits the reaction [CGA protein results in increased expression of TIMP1 mRNA] (PMID 33316053)
- [diethyl phthalate co-treated with Diethylhexyl Phthalate co-treated with Dibutyl Phthalate co-treated with diisononyl phthalate co-treated with the compound co-treated with butylbenzyl phthalate] inhibits the reaction [CGA protein results in increased expression of WNT4 mRNA] (PMID 33316053)
- [diethyl phthalate co-treated with Diethylhexyl Phthalate co-treated with Dibutyl Phthalate co-treated with diisononyl phthalate co-treated with the compound co-treated with butylbenzyl phthalate] promotes the reaction [CGA protein results in increased expression of MMP14 mRNA] (PMID 33316053)
- [diethyl phthalate co-treated with Diethylhexyl Phthalate co-treated with Dibutyl Phthalate co-treated with diisononyl phthalate co-treated with the compound co-treated with butylbenzyl phthalate] promotes the reaction [CGA protein results in increased expression of MMP16 mRNA] (PMID 33316053)
- [diethyl phthalate co-treated with Diethylhexyl Phthalate co-treated with Dibutyl Phthalate co-treated with diisononyl phthalate co-treated with the compound co-treated with butylbenzyl phthalate] promotes the reaction [CGA protein results in increased expression of SLCO2A1 mRNA] (PMID 33316053)
- [diethyl phthalate co-treated with Diethylhexyl Phthalate co-treated with diisononyl phthalate co-treated with Dibutyl Phthalate co-treated with the compound co-treated with butylbenzyl phthalate] affects the expression of CLIP3 mRNA (PMID 39150890)
- [diethyl phthalate co-treated with Diethylhexyl Phthalate co-treated with diisononyl phthalate co-treated with Dibutyl Phthalate co-treated with the compound co-treated with butylbenzyl phthalate] affects the expression of CMAH mRNA (PMID 39150890)
- [diethyl phthalate co-treated with Diethylhexyl Phthalate co-treated with diisononyl phthalate co-treated with Dibutyl Phthalate co-treated with the compound co-treated with butylbenzyl phthalate] affects the expression of CMBL mRNA (PMID 39150890)
- [diethyl phthalate co-treated with Diethylhexyl Phthalate co-treated with diisononyl phthalate co-treated with Dibutyl Phthalate co-treated with the compound co-treated with butylbenzyl phthalate] affects the expression of CNTN2 mRNA (PMID 39150890)

Compound: diisobutyl phthalate (MeSH C025605)
